Organism: Pseudomonas aeruginosa PAO1
Location: Cytoplasmic
General function: regulation of transcription, DNA-templated, metabolic process, L-phenylalanine catabolic process, signal transduction
Specific function: ATP binding, signal transducer activity, amino acid binding, DNA binding

Protein: transcriptional regulator PhhR (phhR, PA0873); also called tyrR